Equation: (4S,7S)-7-hydroxy-4-isopropenyl-7-methyloxepan-2-one = (3S)-3-isopropenyl-6-oxoheptanoate + H(+)
Participants:
- (4S,7S)-7-hydroxy-4-isopropenyl-7-methyloxepan-2-one: CHEBI:138596; formula C10H16O3, charge 0; SMILES C=C(C)[C@H]1CC[C@@](C)(O)OC(=O)C1
- (3S)-3-isopropenyl-6-oxoheptanoate: CHEBI:211; formula C10H15O3, charge -1; SMILES C=C(C)[C@@H](CCC(C)=O)CC(=O)[O-]
- H(+) [hydron]: CHEBI:15378; formula H, charge 1; SMILES [H+]
Reaction SMILES (left to right): C=C(C)[C@H]1CC[C@@](C)(O)OC(=O)C1>>C=C(C)[C@@H](CCC(C)=O)CC(=O)[O-].[H+]
Status: approved, chemically balanced.
Specific form of: 7-hydroxy-4-isopropenyl-7-methyloxepan-2-one = 3-isopropenyl-6-oxoheptanoate + H(+) (RHEA:32599)

Literature: PMID:10769172

Enzyme classification: EC 1.14.13.105, monocyclic monoterpene ketone monooxygenase
Cross-references: MetaCyc RXN-9418; KEGG R09391
Comment: RHEA:54876 part of RHEA:55008
Rhea entry RHEA:54876.
